HXT10 (SGD:S000001883)
GO-CAM causal activity model. Organism: Saccharomyces cerevisiae S288C.

Annotated activities:
- HXT10 has D-glucose transmembrane transporter activity [PMID 10618490]
- HXT10 has fructose transmembrane transporter activity [PMID 10618490]
- HXT10 has galactose transmembrane transporter activity [PMID 10618490]
- HXT10 has mannose transmembrane transporter activity [PMID 10618490]
- HXT10 acts in hexose transmembrane transport [PMID 10618490]
Other statements:
- HXT10 (located in cell periphery) [PMID 26928762]
- HXT10 (located in fungal-type vacuole) [PMID 26928762]
- HXT10 (located in mitochondrion) [PMID 14576278]